phosphonoacetate degradation

Organisms with evidence: Pseudomonas fluorescens, Sinorhizobium meliloti 1021
Source: MetaCyc

Reactions in order:
1. H2O + phosphonoacetate => H+ + phosphate + acetate (EC 3.11.1.2; 3.11.1.2-RXN)
   enzyme: phosphonoacetate hydrolase [Pseudomonas fluorescens], encoded by phnA (Q51782); cofactors: Zn2+; inhibited by phosphonoformate, o-phenanthroline, 3-phosphonopropanoate, EDTA
   enzyme: phosphonoacetate hydrolase [Sinorhizobium meliloti], encoded by phnA (Q92UV8); cofactors: Zn2+; inhibited by EDTA

Genes (1): phnA

Identifier: P483-PWY
Synonyms: phosphonoacetate metabolism; phosphonoacetic acid degradation
Pathway class: Phosphonate Compound Degradation
Expected taxonomic range: Bacteria
